Caption: Synthetic pathway for (A) EuDO3A-APArOR and GdDO3A-APArOR and (B) mTAT[EuDO3A-APArOR]. In (B), * denotes standard side chain protecting groups
Paper: Lanthanide complexes with acetophenone-based push-pull antennas as efficient MRI and two-photon microscopy imaging probes. Baptiste Chartier, et al. Chem Sci. 2025 Dec 18;17(8). PMC12778361, F2
Pathway figure: Synthetic pathway for (A) EuDO3A-APArOR and GdDO3A-APArOR and (B) mTAT[EuDO3A-APArOR]. In (B), * denotes standard side chain protecting groups
